Reaction: alpha-D-galactose = H2O
Not balanced or not checked.
Compounds:
- alpha-D-galactose (MNXM1364486; chebi:28061), C6H12O6, charge 0, SMILES OC[C@H]1O[C@H](O)[C@H](O)[C@@H](O)[C@H]1O
- H2O (WATER; mnx:WATER), H2O, charge 0, SMILES [H]O[H]

The same reaction in each source database:
- ModelSEED: H2O = alpha-D-Galactose

Names: Galactan galactohydrolase; R01105; alpha-galactosidase; beta-galactosidase
EC numbers: 3.2.1.22 (alpha-galactosidase); 3.2.1.23 (beta-galactosidase)
Source identifiers: ModelSEED rxn07000
MetaNetX MNXR151578
